# spo4-spo6 meiosis-specific protein kinase complex
Organism: Schizosaccharomyces pombe 972h-
Complex Portal accession: CPX-26442
Also called: Cdc7-Dbf4-Like kinase complex

Meiosis-specific protein kinase complex which is required for the initiation and progression of the second meiotic division and regulates the length of anaphase II spindles.

Gene Ontology: ATP binding (GO:0005524); protein serine/threonine kinase activity (GO:0004674); Dbf4-dependent protein kinase complex (GO:0031431); meiosis II (GO:0007135); meiotic spindle assembly (GO:0090306)

Components:
spo4 (Cell cycle protein kinase spo4, UniProt Q9UQY9)
spo6 (Sporulation-specific protein 6, UniProt Q9Y7J1)

EC: 2.7.11.1
Rhea reactions: RHEA:46608, RHEA:17989
Evidence: physical interaction evidence used in manual assertion (ECO:0000353); intact:EBI-61271939
References: PMID 23370392, PMID 11739743